3-acetylpyridine
Rattus norvegicus, Comparative Toxicogenomics Database, MeSH C010835

3-acetylpyridine results in increased expression of mRNA:
- Gad1 (PMID 8774452)

Interactions in context:
- Amphetamine inhibits the reaction [3-acetylpyridine results in increased expression of GAD1 mRNA] (PMID 8774452)
- Clenbuterol inhibits the reaction [3-acetylpyridine results in increased expression of GAD1 mRNA] (PMID 8774452)
- Propranolol inhibits the reaction [Amphetamine inhibits the reaction [3-acetylpyridine results in increased expression of GAD1 mRNA]] (PMID 8774452)
- Propranolol inhibits the reaction [Clenbuterol inhibits the reaction [3-acetylpyridine results in increased expression of GAD1 mRNA]] (PMID 8774452)
